Biotransformation and kinetics of selected benzimidazole synthetic opioids in human hepatocytes
Biotransformation and kinetics of selected benzimidazole synthetic opioids in human hepatocytes. Gajanan R. Jadhav, et al. Front Pharmacol. 2025 Nov 27;16(NA). PMC12695736, F2

Putative pathway of butonitazene metabolism
